MNXR203685: reaction in the MetaNetX namespace

Reaction: adenosine 3',5'-bisphosphate + an alpha-Neu5Ac-(2->3)-6-O-sulfo-beta-D-Gal-(1->4)-6-O-sulfo-beta-D-GlcNAc-(1->3)-6-O-sulfo-beta-D-Gal-(1->4)-beta-D-GlcNAc-(1->3)-beta-D-Gal-(1->4)-beta-D-GlcNAc derivative = 3'-phosphoadenylyl sulfate + an alpha-Neu5Ac-(2->3)-6-O-sulfo-beta-D-Gal-(1->4)-6-O-sulfo-beta-D-GlcNAc-(1->3)-beta-D-Gal-(1->4)-beta-D-GlcNAc-(1->3)-beta-D-Gal-(1->4)-beta-D-GlcNAc derivative
Not balanced or not checked.
Compounds:
- adenosine 3',5'-bisphosphate (MNXM1103458; chebi:58343), C10H11N5O10P2, charge -4, SMILES NC1=NC=NC2=C1N=CN2[C@@H]1O[C@H](COP(=O)([O-])[O-])[C@@H](OP(=O)([O-])[O-])[C@H]1O
- an alpha-Neu5Ac-(2->3)-6-O-sulfo-beta-D-Gal-(1->4)-6-O-sulfo-beta-D-GlcNAc-(1->3)-6-O-sulfo-beta-D-Gal-(1->4)-beta-D-GlcNAc-(1->3)-beta-D-Gal-(1->4)-beta-D-GlcNAc derivative (MNXM1561514; chebi:232738), C53H83N4O48S3*, charge -4, SMILES [*]O[C@@H]1O[C@H](CO)[C@@H](O[C@@H]2O[C@H](CO)[C@H](O)[C@H](O[C@@H]3O[C@H](CO)[C@@H](O[C@@H]4O[C@H](COS(=O)(=O)[O-])[C@H](O)[C@H](O[C@@H]5O[C@H](COS(=O)(=O)[O-])[C@@H](O[C@@H]6O[C@H](COS(=O)(=O)[O-])[C@H](O)[C@H](O[C@]7(C(=O)[O-])C[C@H](O)[C@@H](NC(C)=O)[C@H]([C@H](O)[C@H](O)CO)O7)[C@H]6O)[C@H](O)[C@H]5NC(C)=O)[C@H]4O)[C@H](O)[C@H]3NC(C)=O)[C@H]2O)[C@H](O)[C@H]1NC(C)=O
- 3'-phosphoadenylyl sulfate (MNXM1104555; chebi:58339), C10H11N5O13P2S, charge -4, SMILES NC1=NC=NC2=C1N=CN2[C@@H]1O[C@H](COP(=O)([O-])OS(=O)(=O)[O-])[C@@H](OP(=O)([O-])[O-])[C@H]1O
- an alpha-Neu5Ac-(2->3)-6-O-sulfo-beta-D-Gal-(1->4)-6-O-sulfo-beta-D-GlcNAc-(1->3)-beta-D-Gal-(1->4)-beta-D-GlcNAc-(1->3)-beta-D-Gal-(1->4)-beta-D-GlcNAc derivative (MNXM1561513; chebi:232737), C53H84N4O45S2*, charge -3, SMILES [*]O[C@@H]1O[C@H](CO)[C@@H](O[C@@H]2O[C@H](CO)[C@H](O)[C@H](O[C@@H]3O[C@H](CO)[C@@H](O[C@@H]4O[C@H](CO)[C@H](O)[C@H](O[C@@H]5O[C@H](COS(=O)(=O)[O-])[C@@H](O[C@@H]6O[C@H](COS(=O)(=O)[O-])[C@H](O)[C@H](O[C@]7(C(=O)[O-])C[C@H](O)[C@@H](NC(C)=O)[C@H]([C@H](O)[C@H](O)CO)O7)[C@H]6O)[C@H](O)[C@H]5NC(C)=O)[C@H]4O)[C@H](O)[C@H]3NC(C)=O)[C@H]2O)[C@H](O)[C@H]1NC(C)=O

The same reaction in each source database:
- Rhea 83175: an alpha-Neu5Ac-(2->3)-6-O-sulfo-beta-D-Gal-(1->4)-6-O-sulfo-beta-D-GlcNAc-(1->3)-beta-D-Gal-(1->4)-beta-D-GlcNAc-(1->3)-beta-D-Gal-(1->4)-beta-D-GlcNAc derivative + 3'-phosphoadenylyl sulfate = an alpha-Neu5Ac-(2->3)-6-O-sulfo-beta-D-Gal-(1->4)-6-O-sulfo-beta-D-GlcNAc-(1->3)-6-O-sulfo-beta-D-Gal-(1->4)-beta-D-GlcNAc-(1->3)-beta-D-Gal-(1->4)-beta-D-GlcNAc derivative + adenosine 3',5'-bisphosphate + H(+)
